Pentose phosphate pathway in Opitutus terrae (strain DSM 11246 / JCM 15787 / PB90-1)

Class: Carbohydrate degradation

Sub-pathway: D-glyceraldehyde 3-phosphate and beta-D-fructose 6-phosphate from D-ribose 5-phosphate and D-xylulose 5-phosphate (non-oxidative stage)
Step 2 of 3: Transaldolase, gene tal (Oter_0700), UniProt B1ZUE6, EC 2.2.1.2
  D-sedoheptulose 7-phosphate + D-glyceraldehyde 3-phosphate = D-erythrose 4-phosphate + beta-D-fructose 6-phosphate [RHEA:17053]
  Location: Cytoplasm
  Function: Transaldolase involved in the non-oxidative phase in the pentose phosphate pathway. Catalyzes the reversible conversion of sedoheptulose-7-phosphate and D-glyceraldehyde 3-phosphate into erythrose-4-phosphate and beta-D-fructose 6-phosphate. Transaldolase is important for the balance of metabolites in the pentose-phosphate pathway.
  Evidence for the pathway: by sequence model
